methylated-DNA--[protein]-cysteine S-methyltransferase (EC 2.1.1.63): catalytic mechanism

Human O6-alkylguanine-DNA alkyltransferase (AGT) acts to repair cytotoxic lesions in DNA by transfering the O6-alkyl groups to an active site cysteine. This mechanism for preserving genomic integrity limits the effectiveness of certain alkylating anticancer reagents, and therefore AGT is an active anticancer drug target. This enzyme catalyses only one turnover and therefore is not strictly catalytic.
Reference protein: Methylated-DNA--protein-cysteine methyltransferase, MGMT (P16455) of Homo sapiens (Human)
Reaction: L-cysteine residue (CHEBI:29950) + 6-O-methyl dGMP(1-) residue (CHEBI:85448) => S-methyl-L-cysteine residue (CHEBI:82612) + 2'-deoxyguanosine 5'-monophosphate(1-) residue (CHEBI:85445)

Catalytic residues:
- Tyr114 (Tyr114 in PDB 1eh6 chain A, CATH 1.10.10.10): hydrogen bond donor, proton donor
- Cys145 (Cys145 in PDB 1eh6 chain A, CATH 1.10.10.10): hydrogen bond donor, nucleophile, proton donor
- His146 (His146 in PDB 1eh6 chain A, CATH 1.10.10.10): hydrogen bond acceptor, hydrogen bond donor, proton acceptor
- Glu172 (Glu172 in PDB 1eh6 chain A, CATH 1.10.10.10): hydrogen bond acceptor, increase basicity
- Asn137 (Asn137 in PDB 1eh6 chain A, CATH 1.10.10.10): electrostatic stabiliser, hydrogen bond acceptor, hydrogen bond donor

Mechanism proposal 1 (rating 3 of 3): Initially His146 acts as a water mediated general base towards Cys145, deprotonating the residue to enhance its nucleophilicity, which then attacks the O6-alkyl carbon with concominant protonation of N3 of the substrate by Tyr144. This releases the DNA product, without the O6-alkyllguanine, and protein S-alkyl-L-cysteine.
Step 1. His146 deprotonates water, which in turn deprotonates Cys145. Cys145 then initiates a nucleophilic attack upon the methylated DNA in a substitution reaction. The DNA base then undergoes double bond rearrangement, resulting in the deprotonation of Tyr114.
Chemical components: overall product formed, bimolecular nucleophilic substitution, proton relay, rate-determining step, native state of enzyme is not regenerated, overall reactant used, proton transfer
References: Reaction and Binding of Oligodeoxynucleotides Containing Analogues ofO6-Methylguanine with Wild-Type and Mutant HumanO6-Alkylguanine-DNA Alkyltransferase† (PMID:10346901); Crystal structure of a suicidal DNA repair protein: the Ada O6-methylguanine-DNA methyltransferase from E. coli. (PMID:8156986); Zinc binding by the methylation signaling domain of the Escherichia coli Ada protein (PMID:1581309); Active and alkylated human AGT structures: a novel zinc site, inhibitor and extrahelical base binding (PMID:10747039); Investigation of the Role of Tyrosine-114 in the Activity of HumanO6-Alkylguanine-DNA Alkyltranferase† (PMID:9730821); Biochemical and structural studies of the Mycobacterium tuberculosis O6-methylguanine methyltransferase and mutated variants. (PMID:23564173); Mechanisms of human histone and nucleic acid demethylases. (PMID:23063108); doi:10.1016/j.cplett.2008.08.043
